One subsystem of Published model mus_musculus, a genome-scale metabolic model of an organism that the file does not name: 2 reactions.
The model file names no subsystems; reactions are grouped by the subsystem or pathway that their identifiers have in BiGG, VMH, KEGG or MetaCyc, so a group may be only a fragment of its pathway.

- H2O + Oxygen + D-Ornithine → NH3 + H2O2 + 5-Amino-2-oxopentanoic acid in the cytosol. D-Ornithine:oxygen oxidoreductase (deaminating), no gene assigned.
- H2O + Oxygen + D-Arginine → NH3 + H2O2 + 5-Guanidino-2-oxopentanoate in the cytosol. D-Arginine:oxygen oxidoreductase (deaminating), no gene assigned.

Subsystem: D-Arginine and D-ornithine metabolism